OptFlux repository model iCAC490: amino sugar and nucleotide sugar metabolism|starch and sucrose metabolism
Organism: Clostridium acetobutylicum ATCC 824
1 reaction and 1 gene.

- D-Xylose <-> H2O + 1,4-beta-D-Xylan in the cytoplasm. D-Xylose xylohydrolase (EC 3.2.1.37), encoded by CAC3452.